Thyroxine
Carassius auratus, Comparative Toxicogenomics Database, MeSH D013974

Thyroxine results in decreased expression of mRNA:
- CCKA, DIO2, KL, TSHBA (PMID 34033875)

Effects on cell and tissue processes:
- Thyroxine results in increased positive regulation of feeding behavior (PMID 34033875)
